D-Ribose (Saccharomyces cerevisiae): relations recorded in KEGG
These relations were computed from reaction records, so a cited paper may support only one of the underlying steps.

D-Ribose is produced from Ribose 5-phosphate.
D-Ribose is used to produce Ribose 5-phosphate.